Data on one enzyme class from the literature (BRENDA) (part 2 of 16)
Molecular weight in Aspergillus niger: 63000 Da (gel filtration) [Fogarty 1983]; 125000 Da [Norouzian 2005]; 90000 Da (x * 90000, wild-type and mutant enzymes) [Rajoka 2004]; 77600 Da (x * 77600, SDS-PAGE) [Sutthirak 2005]; 62000 Da (experimental molecular weight for low-glycosylated linker variant dgGA) [Jorgensen 2008]; 68000 Da (experimental molecular weight for glucoamylase 2, excellent agreement with the theoretical value) [Jorgensen 2008]; 70000 Da (calculated molecular weight for low-glycosylated linker variant dgGA) [Jorgensen 2008]; 73000 Da (calculated molecular weight for dgGA:L0) [Jorgensen 2008]; 73000 Da (experimental molecular weight for glucoamylase1) [Jorgensen 2008]; 82000 Da (calculated molecular weight for glucoamylase1) [Jorgensen 2008]; 85000 Da (calculated molecular weight for GA1:L0) [Jorgensen 2008]; 90000 Da (experimental molecular weight for dgGA:L0) [Jorgensen 2008]; 94000 Da (experimental molecular weight for GA1:L0) [Jorgensen 2008]; values of 91000, 73000, 59000 and 70000 [Kumar 2009]; 60000 Da (x * 60000, SDS-PAGE) [Lee 2011]; 72063 Da (1 * 93000, wild-type and mutant enzyme, SDS-PAGE, 1 * 72876, wild-type enzyme, mass spectrometry, 1 * 72063, mutant enzyme, mass spectrometry) [Riaz 2012]; 72876 Da (1 * 93000, wild-type and mutant enzyme, SDS-PAGE, 1 * 72876, wild-type enzyme, mass spectrometry, 1 * 72063, mutant enzyme, mass spectrometry) [Riaz 2012]; 93000 Da (1 * 93000, wild-type and mutant enzyme, SDS-PAGE, 1 * 72876, wild-type enzyme, mass spectrometry, 1 * 72063, mutant enzyme, mass spectrometry) [Riaz 2012]; 57151 Da (x * 62000, SDS-PAGE, x * 57151, mass spectrometry) [Bagheri 2014]; 62000 Da (x * 62000, SDS-PAGE, x * 57151, mass spectrometry) [Bagheri 2014]
pH optimum in Aspergillus niger: 4.5 (with maltose or starch as substrate) [Fogarty 1983]; 4.5 (free and immobilized enzyme) [Bahar 1998, Gottschalk 1991]; 4.5 [Abraham 2004, Sutthirak 2005, Kumar 2009]; 4.5 (assay at) [Roy 2004, Li 2007b]; 4.2 [Kainuma 1998]; 5 (assay at) [Polakovic 2004, Riaz 2012]; 4.8 (native and deglycosylated enzyme) [Jafari-Aghdam 2005]; 3.5-5 (several isozymes) [Norouzian 2005]; 4 (about) [Lopez 2005]; 4.5-7 (mutant enzyme) [Rajoka 2004]; 5.5 (wild-type enzyme) [Rajoka 2004]; 4.2 (assay at) [Silva 2004]; optimal pH for growth and enzyme production is pH 6.5 [Rajoka 2005]; 4.4-4.5 (assay at) [Wang 2006]; 5 [Bagheri 2014]
pH range in Aspergillus niger: 1.5-6.5 (pH 1.5: about 70% of maximal activity with starch as substrate, about 60% of the activity with maltose as substrate, pH 6.5: about 15% of maximal activity with maltose as substrate, about 55% of maximal activity with starch as substrate) [Fogarty 1983]; 2.5-8 (pH 2.5: about 35% of maximal activity, immobilized enzyme, pH 2.5: about 55% of maximal activity, free enzyme, pH 8.0: about 25% of maximal activity, free enzyme, pH 8.0: about 50% of maximal activity, immobilized enzyme) [Arica 1998]; 2-7 (pH 2.0: about 55% of maximal activity, pH 7.0: about 25% of maximal activity, free and immobilized enzyme) [Gottschalk 1991]; 2.5-8.5 (soluble glucoamylase, approx. 70% of maximal activity at pH 2.5, approx. 50% of maximal activity at pH 8.5, crosslinked glucoamylase crystals, approx. 20% of maximal activity at pH 2.5, approx. 25% of maximal activity at pH 8.5) [Abraham 2004]; 2-8 (20% of maximal activity at pH 2.0 and 60% at pH 8.0, immobilized enzyme) [Silva 2004]; 2-7 (20% of maximal activity at pH 2.0 and pH 7.0, free native enzyme) [Silva 2004]; 3-6 (activity range) [Riaz 2012]
Temperature optimum in Aspergillus niger: 65-70 °C [Fogarty 1983]; 50 °C (free and immobilized enzyme) [Bahar 1998]; 50 °C (free enzyme) [Arica 1998]; 55 °C (immobilized enzyme) [Arica 1998]; 65 °C (assay at) [Roy 2004]; 60 °C [Kainuma 1998, Sutthirak 2005]; 20 °C (assay at) [Polakovic 2004]; 22 °C (assay at room temperature) [Jafari-Aghdam 2005]; 50 °C [Norouzian 2005]; 50 °C (strain NRRL 330) [Norouzian 2005]; 55 °C [Lopez 2005]; 55 °C (wild-type enzyme) [Rajoka 2004]; 60 °C (mutant enzyme) [Rajoka 2004]; 50 °C (immobilized enzyme, the enzyme immobilized on polyaniline polymer shows a 10°C decreased temperature optimum) [Silva 2004]; 60 °C (free native enzyme) [Silva 2004]; optimal temperature for growth and enzyme production is 30°C [Rajoka 2005]; 55 °C (assay at) [Li 2007b]; 50 °C (assay at) [Wang 2006]; 40 °C [Kumar 2009]; 40 °C (assay at) [Riaz 2012]; 70 °C [Bagheri 2014]
Temperature range in Aspergillus niger: 30-60 °C (30°C: about 30% of maximal activity, immobilized enzyme, 30°C: about 50% of maximal activity, free enzyme, 60°C: about 50% of maximal activity, free enzyme, 60°C: about 90% of maximal activity, immobilized enzyme) [Arica 1998]; 25-70 °C (activity range) [Riaz 2012]
pI in Aspergillus niger: 3.5-3.7 [Jafari-Aghdam 2005]; 3.5 (native and glycated enzyme) [Sutthirak 2005]; 4.4 (isoelectric focusing) [Bagheri 2014]
pH stability in Aspergillus niger: 2 (40°C, 30 min, 21% loss of activity) [Fogarty 1983]; 11 (40°C, 30 min, 50% loss of activity) [Fogarty 1983]; 5.5 (rapid loss of activity, purified enzyme) [Sutthirak 2005]; 6.5 (inactivation, purified enzyme) [Sutthirak 2005]
Thermal stability in Aspergillus niger: starch or glycerol improve the thermal stability [Fogarty 1983]; 50 °C (pH 4.5, 30 min, stable) [Fogarty 1983]; 60 °C (pH 4.5, 30 min, 10% loss of activity) [Fogarty 1983]; 50 °C (half-life of free enzyme is 33.8 h, half-life of immobilized enzyme is 190 h) [Bahar 1998]; thermostability of immobilized glucoamylase increases considerably as a result of covalent immobilization onto poly(2-hydroxyethyl methacrylate)/ethylene glycol dimetharylate microspheres [Arica 1998]; 70 °C (250 min, immobilized enzyme loses 60% of its activity, half-life: 220 min. Free enzyme loses 75% of its activity, half-life 140 min) [Arica 1998]; 60 °C (pH 4.5, 5 min, stable up to) [Gottschalk 1991]; 70 °C (crosslinked glucoamylase crystals, 1.5% loss of activity after 1 h in the presence of 4% starch, soluble glucoamylase, 17% loss of activity in the presence of 4% starch, complete loss of activity in the absence of starch) [Abraham 2004]; 80 °C (crosslinked glucoamylase crystals, 23% loss of activity after 1 h in the presence of 4% starch, soluble glucoamylase, 38% loss of activity in the presence of 4% starch, complete loss of activity in the absence of starch) [Abraham 2004]; 90 °C (crosslinked glucoamylase crystals, 48% loss of activity after 1 h in the presence of 4% starch, soluble glucoamylase, 55% loss of activity in the presence of 4% starch, complete loss of activity in the absence of starch) [Abraham 2004]; the deglycosylated enzyme shows a higher aggregation rate compared to the native enzyme dependent on pH and presence of divalent cations, e.g. Mg2+ or Ca2+ [Jafari-Aghdam 2005]; 60-80 °C (the thermal stability at 70°C and other temperatures of the deglycosylated enzyme is reduced compared to the native enzyme) [Jafari-Aghdam 2005]; 30 °C (enzyme in solid-state fermentation process of chestnut, pH 6.0, about 90% remaining activity after 24 h) [Lopez 2005]; 60 °C (half-life of wild-type enzyme is 3.6 h, of mutant enzyme 7.3 h) [Rajoka 2004]; the enzyme immobilized on polyaniline polymer shows an increased temperature stability compared to the free enzyme [Silva 2004]; inactivation kinetics [Rajoka 2005]; 50 °C (pH 5.0, soluble enzyme half-life: 160 h, liposome-entrapped enzyme shows full activity after 180 h) [Li 2007b]; 70-80 °C (irreversible thermoinactivation kinetic analysis of recombinant wild-type and mutant enzymes, overview) [Wang 2006]; 60 °C (half-life 20-25 min) [Bagheri 2014]; 80 °C (half-life less than 3 min) [Bagheri 2014]
Thermal stability in Aspergillus niger: during the thermal inactivation progress, combined with the loss of the helical structure and a majority of the tertiary structure, tryptophan residues are partially exposed and further lead to glucoamylases aggregating. The thermal stability of isoforms GAM-1 and GAM-2 is largely improved in the presence of sorbitol and trehalose by maintaining the native state of glucoamylases and preventing their thermal aggregation [Liu 2014]; 70 °C (isoform GAM-1, half-life 45 min, isoform GAM-2, half-life 216 min) [Liu 2014]
Stability in Aspergillus niger: high operational stability of the enzyme immobilized onto poly(2-hydroxyethyl methacrylate)/ethylene glycol dimetharylate microspheres [Arica 1998]; denaturation and renaturation does not seem to offer an economical approach to improve the usage time of immobilized enzyme [Gottschalk 1991]
Crystal structure in Aspergillus niger: cross linked glucoamylase crystals, glucoamylase is crystallized by the batch method using ammonium sulfate as precipitant, 65% saturation, along with 20% 2-propanol as cosolvent in 500 mM acetate buffer, pH 4.5, the solution is stirred at 4°C for 30 min and then kept for 16 h at the same temperature [Abraham 2004]; purified isolated N-terminal catalytic domain of the G1 isoform, generated by subtilisin cleavage, sitting-drop vapour-diffusion method, 20 mg/ml protein at pH 8.5, 22°C room temperatur, the reservoir solution contains 50 mM Tris acetate, pH 8.5, 22.5% PEG 6000, 0.4 M sodium acetate and 10% glycerol, mixing of 0.001 ml protein and reservoir solution and equilibration against 1 ml reservoir solution, 2 weeks, X-ray diffraction structure determination and analysis at 1.9 A resolution, the active site of the enzyme is in complex with both Tris and glycerol molecules, structure modelling [Lee 2011]; purified recombinant enzyme, sitting drop vapour diffusion method, mixing of 150 nl of 18 mg/ml protein in 25 mM piperazine, pH 5.0, and 150 mM NaCl, with 150 nl of reservoir solution containing 0.1 M HEPES, pH 7.5, and 25% PEG 3350, 20°C, X-ray diffraction structure determination and analysis at 2.3 A resolution, molecular replacement using the catalytic domain of Aspergillus awamori glucoamylase as a search model (PDB entry 1glm) [Roth 2018]; purified starch-binding domain (SBD)-containing polypeptide (amino acids 509-616) of Aspergillus niger glucoamylase, hanging drop vapour diffusion method, using 2.0-2.3 M ammonium sulfate, 1.7% w/v PEG 400, 15% v/v glycerol, and 85 mM HEPES, pH 7.5, as the reservoir solution, the asymmetric unit of the starch-binding domain is composed of four protein molecules, 20°C, two weeks, X-ray diffraction structure determination and analysis at 2.0 A resolution, NMR structures of the SBD of Aspergillus niger glucoamylase (PDB entries 1kum, 1kul, 1aco, and 1acz) are used as search models for molecular replacement [Suyama 2017]
Cloning in Aspergillus niger: expression of glucoamylase starch binding domain in Escherichia coli [Paldi 2003]; gene glaA, DNA and amino acid sequence determination and analysis, the gene encoding glucoamylase G1 of Aspergillus niger strain DSM 823 shows high identity with the gene from Aspergillus tubingensis strains 643.92 and 127.49, phylogenetic analysis [Manger-Jacob 2005]; DNA and amino acid sequence determination and anaylsis of wild-type and mutant enzymes, expression of wild-type and mutant enzymes in Saccharomyces cerevisiae strain C468 using vector YEpPM18 [Wang 2006]; overexpression in Aspergillus niger [Kumar 2009]; gene GLAA, recombinant expression of the enzyme in Aspergillus niger strain MBin118 [Roth 2018]; recombinant expression of the starch-binding domain (SBD)-containing polypeptide (amino acids 509-616) of glucoamylase in Escherichia coli [Suyama 2017]
Purification in Aspergillus niger: affinity chromatography on acarbose-Sepharose, Q-Sepharose [Christensen 2000]; glucoamylase starch binding domain, affinity purification on granular corn starch [Paldi 2003]; ammonium sulfate, Sephadex G-25 [Abraham 2004]; native enzyme by ion exchange and hydrophobic interaction chromatography [Sutthirak 2005]; affinity chromatography, ultrafiltration and ion exchange [Kumar 2009]; glucoamylases from a wild-type and a deoxy-D-glucose-resistant mutant Aspergillus niger to apparent homogeneity by ammonium sulfate fractionation, anion exchange chromatography, and hydrophobic interaction chromatography, the wild-tyype enzyme is purified 25.4fold, the mutant 30.6fold [Riaz 2012]; recombinant enzyme from Aspergillus niger strain MBin118 by alpha-cyclodextrin affinity chromatography, elution with beta-cyclodextrin, followed by dialysis, to homogeneity [Roth 2018]
Renaturation in Aspergillus niger: optimal renaturation [Gottschalk 1991]
Application in Aspergillus niger: synthesis (the immobilized enzyme with high operational stability can be used for continuous production of glucose from soluble dextrin) [Arica 1998]; biotechnology (immobilization of the enzyme on alginate beads for large-scale hydrolysis of starch in a fluidized bed of enzyme-alginate particles, method development, comparison to packed and batch mode, overview) [Roy 2004]; synthesis (production of glucose, which is a feed stock for high fructose syrup) [Kainuma 1998]; industry (the enzyme is useful in industrial applications) [Norouzian 2005]; nutrition (optimization of solid-state enzymatic hydrolysis of chestnut in food production using the Aspergillus niger glucoamylase in concert with an alpha-amylase, overview) [Lopez 2005]; nutrition (the enzyme of the M115 mutant strain is useful for enhanced ethanol production by Saccharomyces cerevisiae, strain ATTC26602, using raw starch as substrate in solid state fermentation) [Rajoka 2004]; synthesis (the enzyme of the M115 mutant strain is useful for enhanced ethanol production by Saccharomyces cerevisiae, strain ATTC26602, using raw starch as substrate in solid state fermentation) [Rajoka 2004]; industry (immobilization of the enzyme on polyaniline polymer allows an improved catalytic performance and application of the enzyme in industrial processes) [Silva 2004]; synthesis (entrapment of amyloglucosidase into dipalmitoylphosphatidylcholine multilamellar vesicles and large unilamellar vesicles for biocatalysis inside liposomes and bioanalytical applications, overview) [Li 2007b]; industry (glucoamylase is used industrially to catalyze the hydrolysis of alpha-1,4-glycosidic bonds to release beta-D-glucose from the nonreducing ends of starch or oligosaccharides) [Wang 2006]; food industry (ethanol production, production of sugars) [Kumar 2009]; industry (glucoamylase from Aspergillus niger is an industrially important biocatalyst that is utilized in the mass production of glucose from raw starch or soluble oligosaccharides) [Lee 2011]; analysis (method for anchoring native acarbose to gold chip surfaces for surface plasmon resonance studies employing glucoamylase as analyte. The key method is the chemoselective and protecting group-free oxime functionalization of the pseudo-tetrasaccharide-based inhibitor acarbose. At pH 7.0 the association and dissociation rate constants for the acarbose-glucoamylase interaction are 10000 per M and s and 103 per s, respectively, and the conformational change to a tight enzyme-inhibitor complex affects the dissociation rate constant by a factor of 100 per s. The acarbose-presenting surface plason resonance surfaces can be used as a glucoamylase sensor that allows rapid, label-free affinity screening of small carbohydrate-based inhibitors in solution) [Sauer 2013]
Application in Aspergillus niger: nutrition (tannins isolated from extracts of pomegranate, cranberry, grape, and cocoa inhibit the activity of glucoamylase and alpha-amylase in vitro. In general, larger and more complex tannins, such as those in pomegranate and cranberry, more effectively inhibit the enzymes than less polymerized cocoa tannins) [Barrett 2013]
Reaction and mechanism in Aspergillus awamori: (alpha-D-glucopyranosyl-(1-4))n-alpha-D-glucopyranose + H2O = (alpha-D-glucopyranosyl-(1-4))n-1-alpha-D-glucopyranose + beta-D-glucopyranose (cleavage of alpha-1,4-linkages is preferred to cleavage of alpha-1,6-linkages) [Norouzian 2005]
Natural substrates and products in Aspergillus awamori: starch + H2O -> beta-D-glucose + ? [Ruadze 2001, Sauer 2000, Liu 2000]; starch + H2O -> beta-D-glucose + ? (the starch binding domain of glucoamylase plays an active role in hydrolyzing raw starch and supports the enzyme adsorption to the cell wall where local increase of enzyme concentration may result in enhanced glucose flow to the cell) [Norouzian 2005]; starch + H2O -> starch + beta-D-glucose (the enzyme is required for degradation of raw starch) [Norouzian 2005]; dextrin + 6 H2O -> 7 D-glucose [Kovalenko 2006]; starch + H2O -> D-glucose + ? [Rakhimova 2006]; dextrin + 6 H2O -> 7 D-glucose (the enzyme performs hydrolytic cleavage of terminal alpha-glycosyl residues from starch and dextrin molecules) [Kovalenko 2007]; starch + H2O -> D-glucose + ? (the enzyme performs hydrolytic cleavage of terminal alpha-glycosyl residues from starch and dextrin molecules) [Kovalenko 2007]; catalyses the hydrolysis of the alpha-1,4 glycosidic bonds of starch [Xu 2008]
Substrates and products in Aspergillus awamori: amylopectin + H2O -> D-glucose + ? [Manjunath 1983, Yamasaki 1977a, Fierobe 1998]; amylose + H2O -> glucose + ? [Manjunath 1983]; isomaltopentaose + H2O -> ? [Manjunath 1983, Fierobe 1996]; isomaltose + H2O -> glucose [Manjunath 1983, Fang 1998, Fierobe 1998, Fierobe 1996, Fierobe 1997, Sierks 1994]; isomaltotetraose + H2O -> ? [Manjunath 1983, Fierobe 1996]; isomaltotriose + H2O -> ? [Manjunath 1983, Fierobe 1996]; maltopentaose + H2O -> ? [Manjunath 1983, Fierobe 1998, Fierobe 1996, Fierobe 1997, Sierks 1994]; maltose + H2O -> 2 glucose [Manjunath 1983, Yamasaki 1977a, Fang 1998, Fierobe 1998, Fierobe 1996, Fierobe 1997, Sierks 1994]; maltotetraose + H2O -> ? [Manjunath 1983, Fierobe 1998, Fierobe 1996, Fierobe 1997, Sierks 1994]; maltotriose + H2O -> maltose + glucose [Manjunath 1983, Yamasaki 1977a, Fierobe 1998, Fierobe 1996, Fierobe 1997, Sierks 1994]; nigerose + H2O -> 2 alpha-D-glucose [Manjunath 1983, Fierobe 1998]; panose + H2O -> ? [Manjunath 1983, Fierobe 1998]; amylose + H2O -> glucose + ? (product: beta-glucose) [Yamasaki 1977a]; glycogen + H2O -> glucose + ? [Yamasaki 1977a, Fierobe 1998]; phenyl alpha-maltoside + H2O -> glucose + phenyl alpha-glucoside [Yamasaki 1977a]; starch + H2O -> glucose + ? (soluble) [Yamasaki 1977a, Fierobe 1998]; maltoheptaose + H2O -> ? [Fang 1998, Fierobe 1998, Fierobe 1996, Fierobe 1997, Sierks 1994]; 4-nitrophenyl alpha-D-glucoside + H2O -> 4-nitrophenol + D-glucose [Fierobe 1998]; alpha-alpha-trehalose + H2O -> alpha-D-glucose [Fierobe 1998]; alpha-D-glucopyranosyl fluoride + H2O -> ? [Fierobe 1998]; kojibiose + H2O -> alpha-D-glucose + D-glucose [Fierobe 1998]; maltohexaose + H2O -> ? [Fierobe 1998, Fierobe 1996, Fierobe 1997, Sierks 1994]; isomaltoheptaose + H2O -> ? [Fierobe 1996]; isomaltohexaose + H2O -> ? [Fierobe 1996]; starch + H2O -> glucose + ? (300fold preference for the alpha-1,4-glucosidic linkage over the alpha-1,6-glucosidic linkage) [Sierks 1994]; isomaltoheptaose + H2O -> beta-D-glucose [Sauer 2000]; isomaltohexaose + H2O -> beta-D-glucose [Sauer 2000]; isomaltopentaose + H2O -> beta-D-glucose [Sauer 2000]; isomaltose + H2O -> beta-D-glucose [Sauer 2000]; isomaltotetraose + H2O -> beta-D-glucose [Sauer 2000]; isomaltotriose + H2O -> beta-D-glucose [Sauer 2000]; maltoheptaose + H2O -> maltohexaose + D-glucose [Sauer 2000]; maltohexaose + H2O -> maltopentaose + D-glucose [Sauer 2000]; maltopentaose + H2O -> maltotetraose + beta-D-glucose [Sauer 2000]
Substrates and products in Aspergillus awamori: maltose + H2O -> beta-D-glucose + D-glucose [Sauer 2000, Liu 2000, Liu 2003]; maltotetraose + H2O -> maltotriose + beta-D-glucose [Sauer 2000]; maltotriose + 2 H2O -> 3 beta-D-glucose [Sauer 2000]; starch + H2O -> beta-D-glucose + ? (the enzyme hydrolyzes alpha-1,4 glycosidic linkages in raw, sparsely soluble or soluble starches and related oligosaccharides with the inversion of the anomeric configuration to produce beta-glucose) [Norouzian 2005]; starch + H2O -> starch + beta-D-glucose [Norouzian 2005]; dextrin + 6 H2O -> 7 D-glucose (potato dextrin) [Kovalenko 2006]; starch + H2O -> D-glucose + ? (the enzyme hydrolyzes glucosidic bonds in amylase, amylopectin, and maltoligosaccharides) [Rakhimova 2006]; dextrin + 6 H2O -> 7 D-glucose (potato dextrin, the enzyme performs hydrolytic cleavage of terminal alpha-glycosyl residues from starch and dextrin molecules) [Kovalenko 2007]; starch + H2O -> glucose + ? (catalyses the hydrolysis of the alpha-1,4 glycosidic bonds of starch) [Xu 2008]; isomaltose + H2O -> ? (assay at pH 5.5, 40°C) [Kim 2010]; pullulan + H2O -> ? (assay at pH 5.5, 40°C) [Kim 2010]; p-nitrophenyl-alpha-D-glucopyranoside + H2O -> p-nitrophenol + D-glucose [Kumar 2009]; the hydrolysis reaction successively cleaves glucose residues from the nonreducing ends of starch, glycogen, and maltooligosaccharides [Surzhik 2010]
Metals and ions in Aspergillus awamori: Ba2+ (stimulates activity) [Kumar 2009]; Ca2+ (stimulates activity) [Kumar 2009]; Co2+ (stimulates activity) [Kumar 2009]; Cu2+ (inhibitor and activator) [Kumar 2009]; Fe2+ (stimulates activity) [Kumar 2009]; Mg2+ (stimulates activity) [Kumar 2009]; Mn2+ (inhibitor and activator) [Kumar 2009]; Na+ (stimulates activity) [Kumar 2009]; Sn2+ (stimulates activity) [Kumar 2009]; Zn2+ (inhibitor and activator) [Kumar 2009]
Inhibitors (-) in Aspergillus awamori: Al3+ [Yamasaki 1977a, Kumar 2009]; Hg2+ [Yamasaki 1977a, Kumar 2009]; Pb2+ [Yamasaki 1977a, Kumar 2009]; Tris [Yamasaki 1977a, Kumar 2009]; 1-deoxynojirimycin [Fierobe 1998, Sauer 2000, Kumar 2009]; acarbose [Fierobe 1998, Sauer 2000]; beta-O-methylacarviosinide [Fierobe 1998]; beta-O-acarviosine [Sauer 2000]; 1,2,7-trihydroxyindolizidine [Kumar 2009]; 1,7-dihydroxyindolizidine [Kumar 2009]; 2-Amino-2-ethyl-1,3-propanediol [Kumar 2009]; 2-epilentiginosine [Kumar 2009]; 4-chloromercuribenzoate [Kumar 2009]; Ag+ [Kumar 2009]; alpha-cyclodextrin [Kumar 2009]; amino alcohols [Kumar 2009]; beta-cyclodextrin [Kumar 2009]; Ca2+ [Kumar 2009]; castanospermine [Kumar 2009]; Cd2+ [Kumar 2009]; Cu2+ [Kumar 2009]; EDTA [Kumar 2009]; Fe3+ [Kumar 2009]; gamma-cyclodextrin [Kumar 2009]; Guanidine-HCl [Kumar 2009]; iodoacetate [Kumar 2009]; lentiginosine [Kumar 2009]; maltitol [Kumar 2009]; Mn2+ [Kumar 2009]; N-bromosuccinimide [Kumar 2009]; Ni2+ [Kumar 2009]; trestatin [Kumar 2009]; Urea [Kumar 2009]; Zn2+ [Kumar 2009]
Ki in Aspergillus awamori: 0.000000001 mM for acarbose [Sauer 2000]; 0.000098 mM for beta-O-acarviosine [Sauer 2000]; 0.046 mM for 1-deoxynojirimycin [Sauer 2000]

Enzyme: EC 3.2.1.3: glucan 1,4-alpha-glucosidase.
Names used in Aspergillus niger: glucoamylase G1 [Christensen 2000, Manger-Jacob 2005]; SBD (glucoamylase starch binding domain) [Paldi 2003]; GA [Sauer 2000, Jafari-Aghdam 2005, Norouzian 2005, Rajoka 2004]; glucoamylase [Roy 2004, Polakovic 2004, Jafari-Aghdam 2005, Norouzian 2005, Lopez 2005, Rajoka 2004, Silva 2004, Rajoka 2005, Wang 2006, Jorgensen 2008, Kumar 2009, Sugimoto 2009, Lee 2011, Riaz 2012, Roth 2018, Suyama 2017, Li 2018]; GlaA [Manger-Jacob 2005, Roth 2018, Suyama 2017, Li 2018]; amyloglucosidase [Norouzian 2005, Rajoka 2005, Li 2007b]; gamma-amylase [Norouzian 2005]; alpha-1,4-glucan glucohydrolase [Rajoka 2005]; GAM [Rajoka 2005]; GA1 [Jorgensen 2008]; GA2 [Jorgensen 2008]; glucoamylase 1 [Jorgensen 2008]; glucoamylase 2 (lacks a starch binding domain) [Jorgensen 2008]; GAM-1 [Liu 2014]; GAM-2 [Liu 2014]; AnGA [Roth 2018]; 1,4-alpha-D-glucan glucohydrolase (UniProt) [Li 2018]; Glucan 1,4-alpha-glucosidase (UniProt) [Li 2018]
Protein in Aspergillus awamori: studied in [Nunberg 1984, Manjunath 1983, Yamasaki 1977a, Golubev 1992, Fang 1998, Fierobe 1998, Fierobe 1996, Sierks 1994, Ruadze 2001, Sauer 2000, Liu 2000, Kovalenko 2006, Rakhimova 2006, Kovalenko 2007, Pavezzi 2011, Surzhik 2010]; var. X100 [Aleshin 1994]; var. X-100/D27 [Neustroev 1993]; wild-type and mutant enzyme C320A/E400C [Fierobe 1997]; GLAA (P69327) [Liu 2003, Xu 2008]; recombinantly enzyme-overexpressing strain [Frater 2005]; var. kawachi [Norouzian 2005]; gene of glucoamylase from Aspergillus awamori integrated into genome of Saccharomyces cerevisiae [Kim 2010]; Q12537 [Kumar 2009]

References:
[Nunberg 1984] Nunberg, J.H.; Meade, J.H.; Cole, G.; Lawyer, F.C.; McCabe, P.; Schweickart, V.; Tal, R.; Wittman, V.P.; Flatgaard, J.E.; Innis, M.A. Molecular cloning and characterization of the glucoamylase gene of Aspergillus awamori (1984), Mol. Cell. Biol., 4, 2306-2315.
[Manjunath 1983] Manjunath, P.; Shenoy, B.C.; Raghavendra Roa, M.R. Fungal glucoamylases (1983), J. Appl. Biochem., 5, 235-260.
[Fogarty 1983] Fogarty, W.M.; Benson, C.P. Purification and properties of a thermophilic amyloglucosidase from Aspergillus niger (1983), Eur. J. Appl. Microbiol. Biotechnol., 18, 271-278.
[Yamasaki 1977a] Yamasaki, Y.; Suzuki, Y.; Ozawa, J. Three forms of alpha-glucosidase and a glucoamylase from Aspergillus awamori (1977), Agric. Biol. Chem., 41, 2149-2161.
[Aleshin 1994] Aleshin, A.E.; Hoffman, C.; Firsov, L.M.; Honzatko, R.B. Refined crystal structures of glucoamylase from Aspergillus awamori var. X100 (1994), J. Mol. Biol., 13; 238, 575-591.
[Golubev 1992] Golubev, A.M.; Neustroev, K.N.; Aleshin, A.E.; Firsov, L.M. Crystallization and preliminary X-ray study of minor glucoamylase from Aspergillus awamori variant X-100/D27 (1992), J. Mol. Biol., 226, 271-272.
[Fang 1998] Fang, T.Y.; Ford, C. Protein engineering of Aspergillus awamori glucoamylase to increase its pH optimum (1998), Protein Eng., 11, 383-388.
[Bahar 1998] Bahar, T.; Celebi, S.S. Characterization of glucoamylase immobilized on magnetic poly(styrene) particles (1998), Enzyme Microb. Technol., 23, 301-304.
[Arica 1998] Arica, M.Y.; Alaeddinoglu, N.G.; Hasirci, V. Immobilization of glucoamylase onto activated pHEMA/EGDMA microspheres: properties and application to a packed-bed reactor (1998), Enzyme Microb. Technol., 22, 152-157.
[Neustroev 1993] Neustroev, K.N.; Golubev, A.M.; Firsov, L.M.; Ibatullin, F.M.; Protasevich, I.I.; Makarov, A.A. Effect of modification of carbohydrate component on properties of glucoamylase (1993), FEBS Lett., 316, 157-160.
[Fierobe 1998] Fierobe, H.P.; Clarke, A.J.; Tull, D.; Svensson, B. Enzymatic properties of the cysteinesulfinic acid derivative of the catalytic-base mutant Glu400->Cys of glucoamylase from Aspergillus awamori (1998), Biochemistry, 37, 3753-3759.
[Fierobe 1996] Fierobe, H.P. Mutational modulation of substrate bond-type specificity and thermostability of glucoamylase from Aspergillus awamori by replacement with short homologue active site sequences and thiol/disulfide engineering (1996), Biochemistry, 35, 8696-8704.
[Fierobe 1997] Fierobe, H.P.; Mirgorodskaya, E.; Frandsen, T.P.; Roepstorff, P.; Svensson, B. Overexpression and characterization of Aspergillus awamori wild-type and mutant glucoamylase secreted by the methylotrophic yeast Pichia pastoris: comparison with wild-type recombinant glucoamylase produced using Saccharomyces cerevisiae and Aspergillus niger as hosts (1997), Protein Expr. Purif., 9, 159-170.
[Sierks 1994] Sierks, M.R.; Svennson, B. Protein engineering of the relative specificity of glucoamylase from Aspergillus awamori based on sequence similarities between starch degrading enzymes (1994), Protein Eng., 7, 1479-1484.
[Gottschalk 1991] Gottschalk, N.; Jaenicke, R. Authenticity and reconstitution of immobilized enzymes: characterization and denaturation/renaturation of glucoamylase II (1991), Biotechnol. Appl. Biochem., 14, 324-335.
[Ruadze 2001] Ruadze, I.D.; Zherebtsov, N.A.; Slepokurova, Y.I.; Selemenev, V.F.; Shkutina, I.V.; Stoyanova, O.F. Preparation and characterization of immobilized Aspergillus awamori 466 glucoamylase (2001), Appl. Biochem. Microbiol., 37, 178-183.
[Christensen 2000] Christensen, U. pH-dependence of the fast step of maltose hydrolysis catalysed by glucoamylase G1 from Aspergillus niger (2000), Biochem. J., 349, 623-628.
[Paldi 2003] Paldi, T.; Levy, I.; Shoseyov, O. Glucoamylase starch-binding domain of Aspergillus niger B1: molecular cloning and functional characterization (2003), Biochem. J., 372, 905-910.
[Sauer 2000] Sauer, J.; Sigurskjold, B.W.; Christensen, U.; Frandsen, T.P.; Mirgorodskaya, E.; Harrison, M.; Roepstorff, P.; Svensson, B. Glucoamylase: structure/function relationships, and protein engineering (2000), Biochim. Biophys. Acta, 1543, 275-293.
[Abraham 2004] Abraham, T.E.; Joseph, J.R.; Bindhu, L.B.V.; Jayakumar, K.K. Crosslinked enzyme crystals of glucoamylase as a potent catalyst for biotransformations (2004), Carbohydr. Res., 339, 1099-1104.
[Roy 2004] Roy, I.; Gupta, M.N. Hydrolysis of starch by a mixture of glucoamylase and pullulanase entrapped individually in calcium alginate beads (2004), Enzyme Microb. Technol., 34, 26-32.
[Liu 2000] Liu, H.L.; Doleyres, Y.; Coutinho, P.M.; Ford, C.; Reilly, P.J. Replacement and deletion mutations in the catalytic domain and belt region of Aspergillus awamori glucoamylase to enhance thermostability (2000), Protein Eng., 13, 655-659.
[Liu 2003] Liu, H.L.; Wang, W.C. Protein engineering to improve the thermostability of glucoamylase from Aspergillus awamori based on molecular dynamics simulations (2003), Protein Eng., 16, 19-25.
[Kainuma 1998] Kainuma, K. Applied glycoscience-past, present and future (1998), Foods Food Ingredients J. Jpn., 178, 4-10.
[Manger-Jacob 2005] Manger-Jacob, F.; Mueller, T.; Janssen, M.; Hoefer, M.; Hoelker, U. Isolation and sequencing of a new glucoamylase gene from an Aspergillus niger aggregate strain (DSM 823) molecularly classified as Aspergillus tubingensis (2005), Antonie van Leeuwenhoek, 88, 267-275.
[Frater 2005] Frater, T.; Nemestothy, N.; Gubicza, L.; Belafi-Bako, K. Enhancement of operation and storage stability of glucoamylase from Aspergillus awamori by a protease inhibitor preparation (2005), Biocatal. Biotransform., 23, 281-284.
[Polakovic 2004] Polakovic, M.; Bryjak, J. Modelling of potato starch saccharification by an Aspergillus niger glucoamylase (2004), Biochem. Eng. J., 18, 57-63.
[Jafari-Aghdam 2005] Jafari-Aghdam, J.; Khajeh, K.; Ranjbar, B.; Nemat-Gorgani, M. Deglycosylation of glucoamylase from Aspergillus niger: effects on structure, activity and stability (2005), Biochim. Biophys. Acta, 1750, 61-68.
[Norouzian 2005] Norouzian, D.; Akbarzadeh, A.; Scharer, J.M.; Moo Young, M. Fungal glucoamylases (2005), Biotechnol. Adv., 24, 80-85.
[Lopez 2005] Lopez, C.; Torrado, A.; Guerra, N.P.; Pastrana, L. Optimization of solid-state enzymatic hydrolysis of chestnut using mixtures of alpha-amylase and glucoamylase (2005), J. Agric. Food Chem., 53, 989-995.
[Rajoka 2004] Rajoka, M.I.; Yasmin, A.; Latif, F. Kinetics of enhanced ethanol productivity using raw starch hydrolyzing glucoamylase from Aspergillus niger mutant produced in solid state fermentation (2004), Lett. Appl. Microbiol., 39, 13-18.
[Silva 2004] Silva, R.N.; Asquieri, E.R.; Fernandes, K.F. Immobilization of Aspergillus niger glucoamylase onto a polyaniline polymer (2004), Process Biochem., 40, 1155-1159.
[Sutthirak 2005] Sutthirak, P.; Dharmsthiti, S.; Lertsiri, S. Effect of glycation on stability and kinetic parameters of thermostable glucoamylase from Aspergillus niger (2005), Process Biochem., 40, 2821-2826.
[Rajoka 2005] Rajoka, M.I.; Yasmeen, A. Induction, and production studies of a novel glucoamylase of Aspergillus niger (2005), World J. Microbiol. Biotechnol., 21, 179-187.
[Kovalenko 2006] Kovalenko, G.A.; Perminova, L.V.; Plaksin, G.V.; Chuenko, T.V.; Komova, O.V.; Rudina, N.A. Immobilized glucoamylase: A biocatalyst of dextrin hydrolysis (2006), Appl. Biochem. Microbiol., 42, 145-149.
[Rakhimova 2006] Rakhimova, N.M.; Khasanov, K.T.; Davranov, K.D. The effect of acid proteinases on the activity and stability of glucoamylase preparations (2006), Appl. Biochem. Microbiol., 42, 181-185.
[Kovalenko 2007] Kovalenko, G.A.; Perminova, L.V.; Terenteva, T.G.; Plaksin, G.V. Catalytic properties of glucoamylase immobilized on synthetic carbon material Sibunit (2007), Appl. Biochem. Microbiol., 43, 374-378.
[Li 2007b] Li, M.; Hanford, M.J.; Kim, J.W.; Peeples, T.L. Amyloglucosidase enzymatic reactivity inside lipid vesicles (2007), J. Biol. Eng., 1:4, no pp. given.
[Wang 2006] Wang, Y.; Fuchs, E.; da Silva, R.; McDaniel, A.; Seibel, J.; Ford, C. Improvement of Aspergillus niger glucoamylase thermostability by directed evolution (2006), Starch Staerke, 58, 501-508.
[Jorgensen 2008] Jorgensen, A.D.; Nohr, J.; Kastrup, J.S.; Gajhede, M.; Sigurskjold, B.W.; Sauer, J.; Svergun, D.I.; Svensson, B.; Vestergaard, B. Small angle X-ray studies reveal that Aspergillus niger glucoamylase has a defined extended conformation and can form dimers in solution (2008), J. Biol. Chem., 283, 14772-14780.
[Xu 2008] Xu, X.; Huang, J.; Fang, J.; Lin, C.; Cheng, J.; Shen, Z. Expression of a fungal glucoamylase in transgenic rice seeds (2008), Protein Expr. Purif., 61, 113-116.
[Kim 2010] Kim, J.H.; Kim, H.R.; Lim, M.H.; Ko, H.M.; Chin, J.E.; Lee, H.B.; Kim, I.C.; Bai, S. Construction of a direct starch-fermenting industrial strain of Saccharomyces cerevisiae producing glucoamylase, alpha-amylase and debranching enzyme (2010), Biotechnol. Lett., 32, 713-719.
[Kumar 2009] Kumar, P.; Satyanarayana, T. Microbial glucoamylases: characteristics and applications (2009), Crit. Rev. Biotechnol., 29, 225-255.
[Sugimoto 2009] Sugimoto, H.; Nakaura, M.; Nishimura, S.; Karita, S.; Miyake, H.; Tanaka, A. Kinetically trapped metastable intermediate of a disulfide-deficient mutant of the starch-binding domain of glucoamylase (2009), Protein Sci., 18, 1715-1723.
[Lee 2011] Lee, J.; Paetzel, M. Structure of the catalytic domain of glucoamylase from Aspergillus niger (2011), Acta Crystallogr. Sect. F, 67, 188-192.
[Pavezzi 2011] Pavezzi, F.C.; Carneiro, A.A.; Bocchini-Martins, D.A.; Alves-Prado, H.F.; Ferreira, H.; Martins, P.M.; Gomes, E.; da Silva, R. Influence of different substrates on the production of a mutant thermostable glucoamylase in submerged fermentation (2011), Appl. Biochem. Biotechnol., 163, 14-24.
[Surzhik 2010] Surzhik, M.; Churkina, S.; Shmidt, A.; Shvetsov, A.; Kozhina, T.; Firsov, D.; Firsov, L.; Petukhov, M. The effect of point amino acid substitutions in an internal alpha-helix on thermostability of Aspergillus awamori X100 glucoamylase (2010), Appl. Biochem. Microbiol., 46, 206-211.
[Riaz 2012] Riaz, M.; Rashid, M.; Sawyer, L.; Akhtar, S.; Javed, M.; Nadeem, H.; Wear, M. Physiochemical properties and kinetics of glucoamylase produced from deoxy-D-glucose resistant mutant of Aspergillus niger for soluble starch hydrolysis (2012), Food Chem., 130, 24-30.
[Sauer 2013] Sauer, J.; Abou Hachem, M.; Svensson, B.; Jensen, K.J.; Thygesen, M.B. Kinetic analysis of inhibition of glucoamylase and active site mutants via chemoselective oxime immobilization of acarbose on SPR chip surfaces (2013), Carbohydr. Res., 375, 21-28.
[Bagheri 2014] Bagheri, A.; Khodarahmi, R.; Mostafaie, A. Purification and biochemical characterisation of glucoamylase from a newly isolated Aspergillus niger: relation to starch processing (2014), Food Chem., 161, 270-278.
[Barrett 2013] Barrett, A.; Ndou, T.; Hughey, C.A.; Straut, C.; Howell, A.; Dai, Z.; Kaletunc, G. Inhibition of alpha-amylase and glucoamylase by tannins extracted from cocoa, pomegranates, cranberries, and grapes (2013), J. Agric. Food Chem., 61, 1477-1486.
[Liu 2014] Liu, Y.; Meng, Z.; Shi, R.; Zhan, L.; Hu, W.; Xiang, H.; Xie, Q. Effects of temperature and additives on the thermal stability of glucoamylase from Aspergillus niger (2014), J. Microbiol. Biotechnol., 24, 33-43.
[Roth 2018] Roth, C.; Moroz, O.V.; Ariza, A.; Skov, L.K.; Ayabe, K.; Davies, G.J.; Wilson, K.S. Structural insight into industrially relevant glucoamylases flexible positions of starch-binding domains (2018), Acta Crystallogr. Sect. D, 74, 463-470 .
[Suyama 2017] Suyama, Y.; Muraki, N.; Kusunoki, M.; Miyake, H. Crystal structure of the starch-binding domain of glucoamylase from Aspergillus niger (2017), Acta Crystallogr. Sect. F, 73, 550-554 .
[Li 2018] Li, C.; Shu, W.; Wang, S.; Liu, P.; Zhuang, Y.; Zhang, S.; Xia, J. Dynamic metabolic response of Aspergillus niger to glucose perturbation evidence of regulatory mechanism for reduced glucoamylase production (2018), J. Biotechnol., 287, 28-40 .